Organism: Homo sapiens

Ligands in cell-cell communication lists:
RETN (Resistin): listed by CellChatDB (via LIANA), CellChatDB v2, Cellinker (via LIANA), LIANA consensus; RESISTIN signalling; secreted signaling; PMID 30809105

Receptor: CAP1
Protein name: Adenylyl cyclase-associated protein 1